# ADH7 (All-trans-retinol dehydrogenase [NAD(+)] ADH7, P40394), Homo sapiens

Lipid metabolism enzyme curated in SwissLipids (SLP:000001879). Curated reactions: 7.

1. 1 all-trans-4-hydroxyretinol + 1 NAD+ => 1 NADH + 1 all-trans-4-hydroxyretinal + 1 H+ (RHEA:55937)
2. 1 NAD+ + 1 all-trans-3,4-didehydro retinol => 1 all-trans-3,4-didehydroretinal + 1 H+ + 1 NADH (RHEA:55941)
3. all-trans-3,4-didehydroretinal + NADH + H(+) => all-trans-3,4-didehydroretinol + NAD(+) (RHEA:55942)
4. NAD+ + all-trans-retinol => H+ + NADH + all-trans-retinal (RHEA:21285)
5. 9-cis-retinol + NAD+ => H+ + NADH + 9-cis-retinal (RHEA:42053)
6. 9-cis-retinal + NADH + H(+) => 9-cis-retinol + NAD(+) (RHEA:42054)
7. all-trans-retinal + NADH + H(+) => all-trans-retinol + NAD(+) (RHEA:21286)